# PdxR regulon

Organism: Enterococcus faecium DO
Source: RegPrecise 3
Regulator type: Transcription factor
Size: 3 genes in 1 operons
Method: comparative genomics reconstruction; positions are relative to the first gene's start codon

Regulated operons:
- pdxK2-pdxU2-COG4475. Site: AATTGGATG-(10)-ATGCCAATT at -84 (score 8.6). Genes: pdxK2 (EfaeDRAFT_2581): Novel pyridoxal kinase, thiD family (EC 2.7.1.35); pdxU2 (EfaeDRAFT_2582): Substrate-specific component PdxU2 of predicted pyridoxin-related ECF transporter; COG4475 (EfaeDRAFT_2583): Hypothetical protein ywlG.

Biological process: Pyridoxine biosynthesis
Effector: Pyridoxal-5-phosphate
Regulator family: GntR/MocR
Regulator locus tag: EfaeDRAFT_1355
Regulog: PdxR - Enterococcaceae
